Reaction: bixin dialdehyde (MNXM10828) + O2 (MNXM735438) + NAD(+) (MNXM8) = NADH (MNXM10) + Norbixin (MNXM727519)
Not balanced or not checked.
Compounds:
- bixin dialdehyde (MNXM10828; chebi:133327), C24H28O2, charge 0, SMILES CC(/C=C/C=O)=C\C=C\C(C)=C\C=C\C=C(C)\C=C\C=C(C)\C=C\C=O
- O2 (MNXM735438; chebi:15379), O2, charge 0, SMILES O=O
- NAD(+) (MNXM8; chebi:57540), C21H26N7O14P2, charge -1, SMILES NC(=O)C1=CC=C[N+]([C@@H]2O[C@H](COP(=O)([O-])OP(=O)([O-])OC[C@H]3O[C@@H](N4C=NC5=C4N=CN=C5N)[C@H](O)[C@@H]3O)[C@@H](O)[C@H]2O)=C1
- NADH (MNXM10; chebi:57945), C21H27N7O14P2, charge -2, SMILES NC(=O)C1=CN([C@@H]2O[C@H](COP(=O)([O-])OP(=O)([O-])OC[C@H]3O[C@@H](N4C=NC5=C4N=CN=C5N)[C@H](O)[C@@H]3O)[C@@H](O)[C@H]2O)C=CC1
- Norbixin (MNXM727519; chebi:7623), C24H28O4, charge 0, SMILES CC(/C=C/C=C(C)/C=C/C(=O)O)=C\C=C\C=C(C)\C=C\C=C(C)\C=C\C(=O)O

The same reaction in each source database:
- ModelSEED: NAD + O2 + bixin aldehyde = NADH + H+ + Norbixin

Names: RXN-8237.c
EC numbers: 1.2.1.-
Source identifiers: ModelSEED rxn24715
MetaNetX MNXR177134
